Organism: Arabidopsis thaliana
Source: AGRIS AtRegNet

Activated targets (9):
- SUP (AT3G23130), C2H2 and C2HC zinc fingers superfamily protein: direct, Sakai et al. 2000, PMID 11006335
- AG (AT4G18960), K-box region and MADS-box transcription factor family protein: direct
- SEP3 (AT1G24260), K-box region and MADS-box transcription factor family protein: direct, Gomez-Mena et al. 2005, PMID 15634696
- GA3OX1 (AT1G15550), gibberellin 3-oxidase 1: direct, Gomez-Mena et al. 2005, PMID 15634696
- AP3 (AT3G54340), K-box region and MADS-box transcription factor family protein: direct, Gomez-Mena et al. 2005, PMID 15634696
- CRC (AT1G69180), Plant-specific transcription factor YABBY family protein: direct, Gomez-Mena et al. 2005, PMID 15634696
- SHP2 (AT2G42830), K-box region and MADS-box transcription factor family protein: direct, Ng et al. 2009
- AT2G27330, RNA-binding (RRM/RBD/RNP motifs) family protein: direct, Ito et al. 2004
- GIK (AT2G35270), Putative AT-hook DNA-binding family protein: direct, Ng et al. 2009

Regulon: AG regulon
Regulator gene: AT4G18960, K-box region and MADS-box transcription factor family protein
